# PDGFRA
Organism: Homo sapiens
Identifier: P16234
Protein name: Platelet-derived growth factor receptor alpha

Regulation collected from pathway and interaction resources:
PDGFB (Platelet-derived growth factor subunit B) activates PDGFRA [CellCall, CellChatDB, CellPhoneDB, CellTalkDB, Cui2007, DLRP, Fantom5, HINT, HPMR, HPRD, ICELLNET, IntAct, KEGG-MEDICUS, Kirouac2010, Lit-BM-17, Ramilowski2015, SIGNOR, SPIKE, STRING, SignaLink3, UniProt, Wang, connectomeDB2020, iTALK; PMID 15207812, 15207811, 28267575, 10806482, 11297552, 15767546, 2544881, 7679113, 9677323, 9739761, 25, 11331882, 16189514, 11803579, 18988627, 21071413, 23331499]
PDGFRA (Platelet-derived growth factor receptor alpha) activates PDGFRA [HINT, HPRD, HPRD-phos, Kinexus, Lit-BM-17, PhosphoSite, SIGNOR, dbPTM, iPTMnet, phosphoELM; PMID 11046132, 15767546, 7535778, 7682895, 9677323, 10837138, 7523122, 9546424, 2161888, 2542288, 11818394, 8617789, 9454734, 11095946, 18083107, 8943348]
PDGFA (Platelet-derived growth factor subunit A) activates PDGFRA [CellCall, CellChatDB, CellPhoneDB, CellTalkDB, DLRP, EMBRACE, Fantom5, HINT, HPMR, HPRD, ICELLNET, IntAct, KEGG, KEGG-MEDICUS, Lit-BM-17, Ramilowski2015, SIGNOR, STRING, SignaLink3, UniProt, Wang, connectomeDB2020, iTALK; PMID 152078112544881, 15207812, 15207811, 28267575, 11297552, 15767546, 2544881, 7679113, 9739761, 25241761, 25, 11803579, 21071413, 23331499]
PDGFC (Platelet-derived growth factor C) activates PDGFRA [CellCall, CellChatDB, CellPhoneDB, CellTalkDB, DIP, EMBRACE, Fantom5, HINT, HPMR, HPRD, ICELLNET, IntAct, Ramilowski2015, STRING, SignaLink3, Wang, connectomeDB2020, iTALK; PMID 10806482, 11297552, 11342471, 15207812, 28267575, 20534510, 15207811, 9739761, 18988627, 21071413, 23331499]
TGFB1 (Transforming growth factor beta-1 proprotein) inhibits PDGFRA [ACSN, Wang; PMID 11133108, 14557817, 15548370, 16474430, 16607286, 17934056, 18403754, 19010789, 19920116, 20519943, 21900405]
PDGFRB (Platelet-derived growth factor receptor beta) activates PDGFRA [BioGRID, HINT, HPRD, IntAct, Lit-BM-17, PhosphoSite, SPIKE, SignaLink3, Wang, iPTMnet, phosphoELM; PMID 2542288, 11331882, 33961781, 1847074, 2161888, 7523122, 16189514, 21071413, 23331499]
CBL (E3 ubiquitin-protein ligase CBL) activates (majority of sources) or inhibits PDGFRA [ACSN, HINT, HPRD, SIGNOR, SignaLink3, Wang; PMID 10514377, 17635922, 30057274, 9234717, 10347229, 18988627, 23331499]
ATF2 (Cyclic AMP-dependent transcription factor ATF-2) activates PDGFRA [ACSN, Wang; PMID 11274345, 12738796, 17439715, 18039929, 20506250, 8545107]
CAV1 (Caveolin-1) activates PDGFRA [HPRD, SPIKE, SignaLink3; PMID 10066366, 16189514, 18988627, 23331499]
CBLB (E3 ubiquitin-protein ligase CBL-B) inhibits PDGFRA [ACSN, Wang; PMID 10514377, 17635922]
CBLC (E3 ubiquitin-protein ligase CBL-C) inhibits PDGFRA [ACSN, Wang; PMID 10514377, 17635922]
JAK1 (Tyrosine-protein kinase JAK1) acts on PDGFRA [Cui2007, HPRD, PhosphoPoint, Wang; PMID 11468294]
NRP1 (Neuropilin-1) acts on PDGFRA [Cellinker; PMID 25744030]
PDGFD (Platelet-derived growth factor D) activates PDGFRA [Baccin2019, CellCall, CellTalkDB, EMBRACE, Fantom5, STRING, Wang, iTALK; PMID 32196115]
PSG5 (Pregnancy-specific beta-1-glycoprotein 5) acts on PDGFRA [Cellinker, Wojtowicz2020; PMID 32822567]
PTPRG (Receptor-type tyrosine-protein phosphatase gamma) activates PDGFRA [SIGNOR; PMID 25624455]
SOX10 (Transcription factor SOX-10) activates PDGFRA [SPIKE; PMID 18184726]
Signalling regulators without a cited paper, each activates PDGFRA: EGF, FGF1, FGF10, FGF11, FGF12, FGF13, FGF14, FGF16, FGF17, FGF18, FGF19, FGF2, FGF20, FGF21, FGF22, FGF23, FGF3, FGF4, FGF5, FGF6, FGF7, FGF8, FGF9, IGF1, INS, PGF, TGFA, VEGFB, VEGFC, VEGFD [Wang]; HGF, VEGFA [CellCall, Wang]
Signalling regulators without a cited paper, each inhibits PDGFRA: ITCH, MDM2, NEDD4, NEDD4L, RNF41, SMURF1, SMURF2, TRAF6, WWP1 [Wang]
CEBPD (CCAAT/enhancer-binding protein delta) induces transcription of PDGFRA [ExTRI, GEREDB, JASPAR, TRRUST, DoRothEA confidence C; PMID 10464291, 11278956, 12130557, 9915775]
GLI1 (Transcription activator GLI1) induces transcription of PDGFRA [ExTRI, GEREDB, NTNU.Curated, Pavlidis2021, TRRUST, DoRothEA confidence D; PMID 15811134, 21135115, 24886827]
ATF4 (Cyclic AMP-dependent transcription factor ATF-4) induces transcription of PDGFRA [ExTRI, GEREDB, NTNU.Curated; PMID 19648113, 20617572]
AR (Androgen receptor) regulates transcription of PDGFRA [HTRIdb; PMID 20610535]
CREB1 (Cyclic AMP-responsive element-binding protein 1) represses transcription of PDGFRA [ExTRI, GEREDB, NTNU.Curated; PMID 12130557]
E2F1 (Transcription factor E2F1) induces transcription of PDGFRA [PAZAR, TFactS, DoRothEA confidence D; PMID 18323664]
FOS (Protein c-Fos) represses transcription of PDGFRA [ExTRI, NTNU.Curated, PAZAR, DoRothEA confidence D; PMID 22322974]
FOXO1 (Forkhead box protein O1) induces transcription of PDGFRA [ExTRI, NTNU.Curated; PMID 9632796]
FOXP3 (Forkhead box protein P3) regulates transcription of PDGFRA [HTRIdb; PMID 20554955]
GLI2 (Transcription activator GLI2) induces transcription of PDGFRA [TRRUST, DoRothEA confidence D; PMID 21135115]
MIXL1 (Homeobox protein MIXL1) induces transcription of PDGFRA [GOA; PMID 22265737]
PAX1 (Paired box protein Pax-1) induces transcription of PDGFRA [ExTRI, GEREDB, RegNetwork, TRED, TRRUST, DoRothEA confidence A; PMID 9826722]
POU5F1 (POU domain, class 5, transcription factor 1) induces transcription of PDGFRA [ENCODE-distal, ExTRI, NTNU.Curated, Pavlidis2021; PMID 8662786]
YY1 (Transcriptional repressor protein YY1) represses transcription of PDGFRA [ENCODE-distal, ExTRI, NTNU.Curated; PMID 22322974]
Transcription factors without a cited paper, each regulates transcription of PDGFRA: SOX10 [JASPAR, TFe, DoRothEA confidence A]
hsa-miR-34a targets the mRNA of PDGFRA [miRTarBase, ncRDeathDB; PMID 22479456, 23805317, 24837198, 27302634]
hsa-miR-140 targets the mRNA of PDGFRA [miRTarBase; PMID 22012839, 26297547]
hsa-miR-130a targets the mRNA of PDGFRA [miRTarBase; PMID 26565905]
hsa-miR-130b-3p targets the mRNA of PDGFRA [miRTarBase; PMID 22995917]
hsa-miR-146b-5p targets the mRNA of PDGFRA [miRTarBase; PMID 24982425]
hsa-miR-181c targets the mRNA of PDGFRA [miRTarBase; PMID 31441360]
hsa-miR-218 targets the mRNA of PDGFRA [miRTarBase; PMID 22995917]
hsa-miR-219a-1-3p targets the mRNA of PDGFRA [miRTarBase; PMID 33596914]
hsa-miR-29b targets the mRNA of PDGFRA [miRTarBase; PMID 23354167]
hsa-miR-34a* targets the mRNA of PDGFRA [ncRDeathDB; PMID 23805317]
hsa-miR-34c-3p targets the mRNA of PDGFRA [ncRDeathDB; PMID 23805317]
hsa-miR-34c-5p targets the mRNA of PDGFRA [miRTarBase, ncRDeathDB; PMID 23805317]
hsa-miR-491-3p targets the mRNA of PDGFRA [miRTarBase; PMID 31620977]
135461425 inhibits PDGFRA [SIGNOR; PMID 22037378]
Small molecules without a cited paper, each acts on PDGFRA: 10113978, 11167602, 118023034, 216239, 24826799, 3062316, 3081361, 5291, 5329102, 644241, 6450551, 71584930, 9823820, 9829523 [CancerDrugsDB]
Phosphorylation at Tyr572 by PDGFRA [KEA, PhosphoSite, Reactome, phosphoELM; PMID 11818394]
Phosphorylation at Tyr574 by PDGFRA [KEA, PhosphoSite, Reactome, phosphoELM; PMID 11818394]
Phosphorylation at Tyr720 by PDGFRA [KEA, Reactome; PMID 11818394]
Phosphorylation at Tyr731 by PDGFRA [KEA, Reactome; PMID 11818394]
Dephosphorylation at Tyr742 by PTPRG [SIGNOR; PMID 25624455]
Phosphorylation at Tyr742 by PDGFRA [KEA, Reactome; PMID 11818394]; PTPRG [SIGNOR; PMID 25624455]
Dephosphorylation at Tyr754 by PTPRG [SIGNOR; PMID 25624455]
Phosphorylation at Tyr754 by PDGFRA [HPRD, KEA, PhosphoSite, Reactome, phosphoELM; PMID 7523122]; PTPRG [SIGNOR; PMID 25624455]; PDGFRB [HPRD, PhosphoSite, phosphoELM]
Phosphorylation at Tyr762 by PDGFRA [BEL-Large-Corpus, HPRD, KEA, PhosphoSite, Reactome, SIGNOR, phosphoELM; PMID 9546424]
Phosphorylation at Tyr988 by PDGFRA [HPRD, KEA, PhosphoSite, Reactome, SIGNOR, phosphoELM; PMID 10837138, 7535778, 11818394]
Phosphorylation at Tyr1018 by PDGFRA [HPRD, KEA, PhosphoSite, Reactome, SIGNOR, phosphoELM; PMID 7535778, 11818394]
Binding partners, no direction known: EGFR [HINT, IntAct, Lit-BM-17; PMID 24658140, 25402006, 31980649]; RGS6 [Cui2007, Wang]

Intercellular roles and location: adhesion, cell adhesion, cell surface, extracellular, intracellular, plasma membrane, plasma membrane transmembrane, receptor, transmembrane, transmembrane predicted
SIGNOR pathways: Rhabdomyosarcoma
SignaLink pathways: Receptor tyrosine kinase